Disease: Merkel cell carcinoma
KEGG disease H01555
Category: Cancer

Merkel cell carcinoma (MCC) is a cutaneous neuroendocrine malignancy that exhibits clinically aggressive features and is associated with a poor prognosis. Ultraviolet (UV) radiation may be a cause, and corresponds with the sites of these tumours, often on sun-exposed skin, mostly (94%) in the White population. UV light may exert local immunomodulating action as it decreases amount of epidermal T cells and Langerhans cells, inducing hapten tolerance. Additionally, UV- specific mutations in TP53 and Harvey (Ha)-RAS genes are present in some MCC cell lines. Recently, the polyomavirus group has been linked with MCC. The MCC polyomavirus (MCPyV) has been isolated from MCC tissue and thought to be present in up to 80% of MCC. Tumorigenesis likely is caused by a number of sequential steps from viral integration into host DNA, mutagenic events, and specific immune responses.

## Genes
* TP53 (mutation) (tumor protein p53)
* Ha-RAS (mutation) (HRas proto-oncogene, GTPase)

## Pathogens
* Merkel cell polyomavirus (MCPyV)

## Drugs
* Pembrolizumab
* Pembrolizumab and berahyaluronidase alfa
* Avelumab
* Retifanlimab

## Classification
* Human diseases in ICD-11 classification > 02 Neoplasms > Malignant neoplasms, except primary neoplasms of lymphoid, haematopoietic, central nervous system or related tissues > Malignant neoplasms, stated or presumed to be primary, of specified sites, except of lymphoid, haematopoietic, central nervous system or related tissues > Malignant neoplasms of skin > 2C34  Cutaneous neuroendocrine carcinoma

## Cross-references
* ICD-11: 2C34
* MeSH: D015266

## References
* Czapiewski P and Biernat W. Merkel cell carcinoma - recent advances in the biology, diagnostics and treatment. Int J Biochem Cell Biol 53:536-46 (2014) PMID:24811434 [description, gene, pathogen, marker]
* Prewett SL and Ajithkumar T. Merkel Cell Carcinoma: Current Management and Controversies. Clin Oncol (R Coll Radiol) 27:436-44 (2015) PMID:26009549 [description, pathogen]
* Miles BA and Goldenberg D. Merkel cell carcinoma: Do you know your guidelines? Head Neck 38:647-52 (2016) PMID:26716756 [description, pathogen, marker, drug]
* Schrama D et al. Merkel cell carcinoma: recent insights and new treatment options. Curr Opin Oncol 24:141-9 (2012) PMID:22234254 [drug]
* Desch L and Kunstfeld R. Merkel cell carcinoma: chemotherapy and emerging new therapeutic options. J Skin Cancer 2013:327150 (2013) PMID:23476782 [pathogen, drug]
* Oram CW et al. Merkel cell carcinoma: a review. Cutis 97:290-5 (2016) PMID:27163912 [description, pathogen, marker]
